Pathway figure: FGFR signaling pathway
Paper: Functional roles of fibroblast growth factor receptors (FGFRs) signaling in human cancers. Kai Hung Tiong, et al. Apoptosis. 2013;18(12):1447-1468. PMC3825415, Fig. 3
Candidate Homo sapiens genes, from OCR of the figure and alias matching: IGL, CRK, GRB2, CBL, CDC42, DOCK1, FRS2, ERAS, GAB1, RHO, SHB

Caption: FGFR signaling pathway. FGFs induce FGFR-mediated signaling pathway by interacting with specific FGFRs and HSPGs. The macromolecular interactions mediate FGFRs dimerization or oligomerization and activate multiple signal transduction pathways, including those involving FRS2, RAS, p38 MAPKs, ERKs, JNKs, Src, PLCγ, Crk, PKC and PI3K. These pathways are negatively regulated in part by the activities of DUSPs, SPRY, SEF and CBL
